Organism: Homo sapiens
Source: miRTarBase
Content: experimentally tested microRNA to target interactions; genes are those of the organism named

Repressed targets with strong evidence (1):
- MTDH (metadherin): Luciferase reporter assay, qRT-PCR, Western blotting (site CUCUUUGGGAGGCCAACGCGGGA); PMID 31949678

Weak evidence from HITS-CLIP, PMID 23706177 (1):
- SHH (sonic hedgehog signaling molecule)

Weak evidence from HITS-CLIP, PMID 23824327 (2):
CDK4, LACTB

Weak evidence from PAR-CLIP, PMID 27292025 (2):
- NF2 (NF2, moesin-ezrin-radixin like (MERLIN) tumor suppressor)
- TBXA2R (thromboxane A2 receptor)

microRNA: hsa-miR-1471
